Elucidation of the EMT mechanism in fibrosis of asthmatic airway remodeling by Cl− channel
Approach for Elucidating the Molecular Mechanism of Epithelial to Mesenchymal Transition in Fibrosis of Asthmatic Airway Remodeling Focusing on Cl− Channels. Susumu Yoshie, et al. Int J Mol Sci. 2024 Jan;25(1). PMC10779031, F1

Elucidation of the EMT mechanism in fibrosis of asthmatic airway remodeling by Cl− channel. Activation or inactivation of Cl− channels by genetic manipulation or chemical compound changes the flow of Cl− and water molecule, leading to cell swelling or cell shrinkage. Activation or inactivation of Cl− channels by genetic manipulation or chemical compound also activates or inactivates specific signal pathways such as the TGF-β1/Smad signaling pathway, TGF-β1/non-Smad signaling pathway, Wnt/β-catenin signaling pathway, SHH signaling pathway, and AKT/mTOR signaling pathway. Consequently, Cl− channels may contribute to EMT in fibrosis of asthmatic airway remodeling

Possible Homo sapiens genes, matched automatically to the figure's text: APP, AAAS, AAA1, ITK, SLC22A3, TGFB1, SMAD1, SMAD4, SMAD5, SMAD6, SMAD7, SMAD9, SMAD2, SMAD3, WNT1, WNT2, WNT2B, WNT3, WNT3A, WNT4, WNT6, WNT7A, WNT7B, WNT8A, WNT8B, WNT9A, WNT9B, WNT10A, WNT10B, WNT11, WNT16, WNT5A, WNT5B, SHH, MTOR, AKT1, AKT2, AKT3
